Relations of Homo sapiens IFT20 in Comparative Toxicogenomics Database, through Pathway Commons
Pathway Commons computed the links between genes from records about chemicals. Many just mean that two genes share a chemical or a treatment in the cited papers.

IFT20 has its expression controlled by INS [PMID 28628672]; NOG [PMID 27188386].
IFT20 is affected by (-)-demecolcine [PMID 23649840]; 3-isobutyl-1-methyl-7H-xanthine [PMID 28628672]; CGP 52608 [PMID 28238834]; Enterolactone [PMID 19167446]; Lactic Acid [PMID 30851411]; Vincristine [PMID 23649840]; aflatoxin B1 [PMID 27153756]; bisphenol A [PMID 25047013, 28628672]; cisplatin [PMID 27392435]; coumestrol [PMID 19167446]; cyclosporin A [PMID 20106945]; dexamethasone [PMID 28628672]; dicrotophos [PMID 28302478]; dorsomorphin [PMID 27188386]; ethyl methanesulfonate [PMID 23649840]; formaldehyde [PMID 23649840]; indometacin [PMID 28628672]; isotretinoin [PMID 20436886]; leflunomide [PMID 28988120]; methyl methanesulfonate [PMID 23649840]; perfluorononanoic acid [PMID 25812627]; perfluorooctane-1-sulfonic acid [PMID 25812627, 37528559]; phenylmercury acetate [PMID 26272509, 27188386]; thapsigargin [PMID 22378314]; trichostatin A [PMID 28542535].
IFT20 is affected by tunicamycin [PMID 22378314]; valproic acid [PMID 23179753, 29154799].
IFT20 is in a complex with RORA.